Organism: Saccharomyces cerevisiae S288C
Assembly: Heterodimer

Components:
- GTP (CHEBI:15996)
- RCL1 (rRNA processing protein RCL1, UniProt Q08096), 1 copy
- BMS1 (Ribosome biogenesis protein BMS1, UniProt Q08965), 1 copy

PDB structures: 4CLQ
Evidence: physical interaction evidence used in manual assertion (ECO:0000353); intact:EBI-2290722

Complex: RCL1-BMS1 40S ribosomal subunit maturation complex
Complex Portal accession: CPX-1606

Required for 40S ribosomal subunit maturation. Formation of the complex is required for the import of RCL1 into the nucleus. In the absence of GTP, BMS1 acts as a chaperone and masks the RCL1 active site. GTP binding to BMS1 and/or GTP hydrolysis unveils the RNA binding surface of RCL1 and promotes 20S pre-rRNA cleavage to form the mature 18S RNA.

Gene Ontology: regulation of rRNA processing (GO:2000232); small ribosomal subunit rRNA binding (GO:0070181); ribosomal small subunit biogenesis (GO:0042274); GTPase activity (GO:0003924); nucleolus (GO:0005730)